Pathway figure: Heterochronic parabiosis for the study of the effects of aging on stem cells and their niches
Paper: Heterochronic parabiosis for the study of the effects of aging on stem cells and their niches. Irina M. Conboy, et al. Cell Cycle. 2012 Jun 15;11(12):2260-2267. PMC3383588
Automatic matches of the figure's words to Homo sapiens gene names (unchecked): WNT7A, WNT7B, WNT8A, WNT5A, WNT3, WNT6, NOTCH4, WNT2, WNT10A, WNT4, WNT10B, WNT8B, WNT1, WNT5B, WNT16, WNT3A, TGFB3, NOTCH2, NOTCH3, TGFB2, WNT2B, NOTCH1, TGFB1, WNT9A, WNT9B, WNT11

Caption: Figure 1. Aging and rejuvenation of adult myogenesis. In young muscle, injury upregulates the Notch ligand, Delta-like 1, which activates Notch signaling. Active Notch promotes a G0 to G1 transition in muscle stem cells after an injury; interplay between Notch and Wnt controls myogenic cell proliferation and differentiation. In old muscle, which regenerates poorly, in addition to a suppression of activation of Notch pathway following injury, there is also an excess of signaling via the TGFβ and Wnt pathways, leading to a suppression of myogenesis and a promotion of fibrosis. Notch, Wnt and likely other signaling pathways are regulated by systemic niche / circulatory milieu, such that in the aged environment, systemic signals contribute to the activities that inhibit myogenesis and promote fibrosis. By contrast, in the setting of heterochronic parabiosis, young systemic factors restore more youthful states and are able to rejuvenate the aged stem cells and stem cell niches to promote enhanced muscle regeneration. .
